A drug

Properties:
- Formula: C22H36O2
- Exact mass: 332.2715
- Mol weight: 332.52

Efficacy:
- Antiepileptic, Antimigraine

Diseases:
- Seizures associated with cyclin-dependent kinase-like 5 deficiency disorder

Pathways of the targets:
- Neuroactive ligand-receptor interaction (hsa04080)
- GABAergic synapse (hsa04727)

Metabolism:
- Enzyme: CYP3A4, CYP3A5, CYP2B6, CYP2C19, CYP2D6

Class:
- Metabolizing enzyme substrate
- DG02919  CYP2B6 substrate
- DG01639  CYP2C19 substrate
- DG01644  CYP2D6 substrate
- DG01633  CYP3A/CYP3A4 substrate
- DG02913  CYP3A4 substrate
- DG02925  CYP3A5 substrate

Name of this drug: Ganaxolone (USAN/INN)
KEGG drug D04300
Also called: Ztalmy (TN)

Classification:
- Anatomical Therapeutic Chemical (ATC) classification > N NERVOUS SYSTEM > N03 ANTIEPILEPTICS > N03A ANTIEPILEPTICS > N03AX Other antiepileptics > N03AX27 Ganaxolone
- USP drug classification > Anticonvulsants > Gamma-aminobutyric Acid (GABA) Augmenting Agents > GABA Agents, Other > Ganaxolone
- Drug groups > Metabolizing enzyme substrate > DG02919  CYP2B6 substrate
- Drug groups > Metabolizing enzyme substrate > DG01639  CYP2C19 substrate
- Drug groups > Metabolizing enzyme substrate > DG01644  CYP2D6 substrate
- Drug groups > Metabolizing enzyme substrate > DG01633  CYP3A/CYP3A4 substrate > DG02913  CYP3A4 substrate
- Drug groups > Metabolizing enzyme substrate > DG02925  CYP3A5 substrate
- Target-based classification of drugs > Ion channels > Ligand-gated ion channels > GABA (ionotropic) > GABR
- New drug approvals in the USA [br08319.html] > New molecular entities and new therapeutic biological products
- New drug approvals in Europe [br08329.html] > European public assessment reports (EPAR) authorised medicine
- New drug approvals in the USA, Europe and Japan [br08328.html] > Approval dates by FDA, EMA and PMDA
- Drug metabolizing enzymes and transporters [br08309.html] > Drug metabolizing enzymes
- Pharmacogenomic biomarkers [br08341.html] > Germline mutations in genetic disorder treatments

Comment:
- Allopregnanolone analog
- Treatment of epilepsy and migraine
- ATC code: N03AX27
- Product: D04300<US>

Cross-references:
- CAS: 38398-32-2
- PubChem: 47206230
- ChEBI: 177658
- LigandBox: D04300
- J-GLOBAL: J805.191G
